AMP biosynthesis via de novo pathway in Candida glabrata (strain ATCC 2001 / BCRC 20586 / JCM 3761 / NBRC 0622 / NRRL Y-65 / CBS 138) (Yeast) (Nakaseomyces glabratus)

Class: Purine metabolism

Sub-pathway: AMP from IMP
Step 1 of 2: Adenylosuccinate synthetase, gene CAGL0K05027g, UniProt Q6FMU9, EC 6.3.4.4
  IMP + L-aspartate + GTP = N(6)-(1,2-dicarboxyethyl)-AMP + GDP + phosphate + 2 H(+) [RHEA:15753]
  Cofactors: Mg(2+)
  Location: Cytoplasm
  Evidence for the pathway: by sequence model
